A KEGG ortholog group

Pathways:
- Homologous recombination (map03440)

Functional classification:
- KEGG Orthology (KO) > Brite Hierarchies > Protein families: genetic information processing > DNA repair and recombination proteins
- DNA repair and recombination proteins > Eukaryotic type > Check point factors > Other check point factors

This ortholog is mediator of DNA damage checkpoint protein 1.
KEGG ortholog K20780
Symbol: MDC1

Genes in model organisms:
- Homo sapiens (human): MDC1
- Mus musculus (house mouse): Mdc1
- Rattus norvegicus (rat): Mdc1
- Danio rerio (zebrafish): mdc1

Cross-references:
- GO: 0070975

References:
- Mochan TA et al. 53BP1 and NFBD1/MDC1-Nbs1 function in parallel interacting pathways activating ataxia-telangiectasia mutated (ATM) in response to DNA damage. Cancer Res 63:8586-91 (2003)
